PeBoW complex
Homo sapiens, CORUM

Most likely, the PeBoW complex is a stable subcomponent of larger preribosomal particles.

Synonyms: PES1-BOP1-WDR12 complex
Functions: rRNA processing; ribosome biogenesis
Cell line: U2OS cells
Purification: coimmunoprecipitation; comigration in non denaturing gel electrophoresis
Reference: PMID 16043514

Subunits (3):
- WDR12 (WD repeat domain 12): Ribosome biogenesis protein WDR12
- PES1 (pescadillo ribosomal biogenesis factor 1): Pescadillo homolog
- BOP1 (BOP1 ribosomal biogenesis factor): Ribosome biogenesis protein BOP1
